Drug: Hydrocortisone sodium phosphate (JP19/USP)
KEGG drug D00977
Also called: Hydrocortone phosphate (TN)

Properties:
- Formula: C21H29O8P. 2Na
- Exact mass: 486.1395
- Mol weight: 486.40

Efficacy:
- Anti-inflammatory, Glucocorticoid receptor agonist

Targets:
- NR3C1 (GR)

Pathways of the targets:
- Neuroactive ligand-receptor interaction (hsa04080)

Metabolism:
- Enzyme: CYP3A

Class:
- Anti-inflammatory
- DG01955  Corticosteroid
- DG02068  Glucocorticoid
- Metabolizing enzyme substrate
- DG01633  CYP3A/CYP3A4 substrate

Classification:
- Anatomical Therapeutic Chemical (ATC) classification > A ALIMENTARY TRACT AND METABOLISM > A01 STOMATOLOGICAL PREPARATIONS > A01A STOMATOLOGICAL PREPARATIONS > A01AC Corticosteroids for local oral treatment > A01AC03 Hydrocortisone
- Anatomical Therapeutic Chemical (ATC) classification > A ALIMENTARY TRACT AND METABOLISM > A07 ANTIDIARRHEALS, INTESTINAL ANTIINFLAMMATORY/ANTIINFECTIVE AGENTS > A07E INTESTINAL ANTIINFLAMMATORY AGENTS > A07EA Corticosteroids acting locally > A07EA02 Hydrocortisone
- Anatomical Therapeutic Chemical (ATC) classification > C CARDIOVASCULAR SYSTEM > C05 VASOPROTECTIVES > C05A AGENTS FOR TREATMENT OF HEMORRHOIDS AND ANAL FISSURES FOR TOPICAL USE > C05AA Corticosteroids > C05AA01 Hydrocortisone
- Anatomical Therapeutic Chemical (ATC) classification > D DERMATOLOGICALS > D07 CORTICOSTEROIDS, DERMATOLOGICAL PREPARATIONS > D07A CORTICOSTEROIDS, PLAIN > D07AA Corticosteroids, weak (group I) > D07AA02 Hydrocortisone
- Anatomical Therapeutic Chemical (ATC) classification > D DERMATOLOGICALS > D07 CORTICOSTEROIDS, DERMATOLOGICAL PREPARATIONS > D07X CORTICOSTEROIDS, OTHER COMBINATIONS > D07XA Corticosteroids, weak, other combinations > D07XA01 Hydrocortisone
- Anatomical Therapeutic Chemical (ATC) classification > H SYSTEMIC HORMONAL PREPARATIONS, EXCL. SEX HORMONES AND INSULINS > H02 CORTICOSTEROIDS FOR SYSTEMIC USE > H02A CORTICOSTEROIDS FOR SYSTEMIC USE, PLAIN > H02AB Glucocorticoids > H02AB09 Hydrocortisone
- Anatomical Therapeutic Chemical (ATC) classification > S SENSORY ORGANS > S01 OPHTHALMOLOGICALS > S01B ANTIINFLAMMATORY AGENTS > S01BA Corticosteroids, plain > S01BA02 Hydrocortisone
- Anatomical Therapeutic Chemical (ATC) classification > S SENSORY ORGANS > S01 OPHTHALMOLOGICALS > S01C ANTIINFLAMMATORY AGENTS AND ANTIINFECTIVES IN COMBINATION > S01CB Corticosteroids/antiinfectives/mydriatics in combination > S01CB03 Hydrocortisone
- Anatomical Therapeutic Chemical (ATC) classification > S SENSORY ORGANS > S02 OTOLOGICALS > S02B CORTICOSTEROIDS > S02BA Corticosteroids > S02BA01 Hydrocortisone
- USP drug classification > Hormonal Agents, Stimulant/Replacement/Modifying (Adrenal) > Hydrocortisone
- Therapeutic category of drugs in Japan > 2  Agents affecting individual organs > 24  Hormones > 245  Adrenal hormone preparations > 2452  Cortisones
- Drug groups > Anti-inflammatory > DG01955  Corticosteroid > DG02068  Glucocorticoid > DG00012  Hydrocortisone
- Drug groups > Metabolizing enzyme substrate > DG01633  CYP3A/CYP3A4 substrate > DG00012  Hydrocortisone
- Target-based classification of drugs > Nuclear receptors > Estrogen like receptors > 3-Ketosteroid receptor > NR3C1 (GR)
- Drugs listed in the Japanese Pharmacopoeia > Chemicals
- Drug metabolizing enzymes and transporters [br08309.html] > Drug metabolizing enzymes

Comment:
- Therapeutic category: 2452
- ATC code: A01AC03 A07EA02 C05AA01 D07AA02 D07XA01 H02AB09 S01BA02 S01CB03 S02BA01
- Chemical structure group: DG00012
- Product (DG00012): D00088<JP/US> D00165<US> D00977<JP> D00978<JP/US> D01619<JP/US> D01886<JP> D02288<US>

Cross-references:
- CAS: 6000-74-4
- PubChem: 7848040
- ChEBI: 5781
- LigandBox: D00977
- J-GLOBAL: J8.330E
